L-ascorbate biosynthesis VI (plants, myo-inositol pathway)

Organism: Arabidopsis thaliana
Source: AraCyc PMN 17

Identifier: PWY-8142
Pathway class: Ascorbate Biosynthesis
References: PMID 18460785, 9620799, 12954627, 14976233, 12590116, 32252624

Summary:
General Background L-ascorbate (ascorbic acid, vitamin C) is a reducing agent and antioxidant biosynthesized by plants, eukaryotic algae, some bacteria and many, but not all vertebrates.L-ascorbate is an essential vitamin in the diet of humans, non-human primates and certain other vertebrates that cannot biosynthesize it. These species rely on mechanisms for efficient uptake and recycling of this vitamin (see pathway ascorbate recycling (cytosolic)). A deficiency of vitamin C leads to the disorder scurvy. L-ascorbate is used in the pharmaceutical industry for the production of vitamin supplements, cosmetics and therapeutic preparations. It is also used in the food, beverage and animal feed industries. Reviewed in [PMID 16516325, 17222174]. In photosynthesizing plants and eukaryotic algae L-ascorbate has roles in metabolism, electron transport, the cell cycle and responses to pathogens and abiotic stress. When coupled with its redox system, the ascorbate/glutathione cycle, L-ascorbate can effectively regulate cellular hydrogen peroxide levels (see pathway ascorbate glutathione cycle) [PMID 18460785]. Interestingly, Cyanobacteria do not possess any of the known enzymes for ascorbate biosynthesis, and minimize photo-oxidative stress using alternative mechanisms, such as peroxiredoxins, catalases and glutathione peroxidases, suggesting that the use of ascorbate evolved after the endosymbiotic acquisition of a cyanobacterial ancestor by a non-photosynthetic eukaryote [PMID 23109712, 25768426]. Ascorbate Biosynthesis in Plants Four different pathways for the biosynthesis of L-ascorbate have been described in plants. • The first plant pathway was suggested in 1998 by Wheeler et al [PMID 9620799]. The pathway starts from GDP-α-D-mannose and proceeds via the key intermediates L-galactopyranose and L-galactono-1,4-lactone (see L-ascorbate biosynthesis I (plants, L-galactose pathway)). • A second pathway, known as the L-gulose pathway, also starts with GDP-α-D-mannose. However, that pathway proceeds via the key intermediates L-gulopyranose and L-gulono-1,4-lactone [PMID 12954627] (see L-ascorbate biosynthesis II (plants, L-gulose pathway)). • A third pathway was described from Fragaria x ananassa (strawberry). In that pathway L-ascorbate is formed from L-galactono-1,4-lactone, as in the first pathway. However, the pathway starts from D-galacturonate, and proceeds via L-galactonate [PMID 13363799, 12524550]. Tracer and feeding studies have also shown conversion of 6-O-methyl-β-D-galacturonate to L-ascorbate. (see L-ascorbate biosynthesis VII (plants, D-galacturonate pathway)). • A fourth pathway suggested that myo-inositol can also be channeled towards the production of L-ascorbate via EC 1.13.99.1, based on the effect of overexpressing the MIOX4 gene. According to that proposal, D-glucuronate is reduced to L-gulonate, which is converted to L-ascorbate via L-gulono-1,4-lactone [PMID 14976233] (see L-ascorbate biosynthesis VI (plants, myo-inositol pathway)). About This Pathway A metabolic profiling analysis of Arabidopsis thaliana has shown the presence of L-gulonate, a known intermediate of vertebrate L-ascorbate biosynthesis [PMID 12590116]. A paper published in 2004 reported that L-ascorbate levels increased 2- to 3-fold in homozygous Arabidopsis thaliana lines overexpressing the MIOX4 gene, which encodes EC 1.13.99.1, prompting the suggestion that this enzyme may be involved in L-ascorbate biosynthesis in plants rather than UDP-sugar biosynthesis [PMID 14976233]. Very similar results were obtained with tomato, where over-expression of the MIOX4 gene resulted in a significant increase in total ascorbate in leaves and red fruits [PMID 32252624]. The proposed pathway, which is shown here, involves three additional enzymes, two of which, EC 1.1.1.19, and EC 3.1.1.17, have not been reported from plants. Thus, the pathway is still speculative. A more recent study has shown that in tomato the overexpression of MIOX4 led to increased expression of the genes encoding L-ascorbate biosynthesis I (plants, L-galactose pathway). Thus, it is possible that the contribution of myo-inositol and EC 1.13.99.1 to L-ascorbate biosynthesis is implemented via enhancing a different pathway [PMID 32252624].

Steps:
1. dioxygen + myo-inositol => aldehydo-D-glucuronate + H+ + H2O (EC 1.13.99.1; MYO-INOSITOL-OXYGENASE-RXN)
   enzyme: myo-inositol oxygenase, encoded by MIOX1 (AT1G14520); evidence: PMID 15660207. Note: Although it has sequence similarities with the MIOX4, the activity of the product of Arabidopsis MIOX1 gene has not been experimentally confirmed. Nevertheless, it was shown that the cell wall of Arabidopsis ΔMIOX1 mutant plants was deficient in inositol pathway-derived monosaccharides, therefore supporting the involvement of MIOX1 in conversion of myo-inositol into glucuronate [PMID 15660207].The Arabidopsis gene MIOX1 belongs to the family of myo-inositol oxygenases.
   enzyme: inositol oxygenase, encoded by AT5G56640
   enzyme: myo-inositol oxygenase, encoded by MIOX2 (AT2G19800); evidence: PMID 15660207. Note: Although it has sequence similarities with the MIOX4, the activity of the product of Arabidopsis MIOX2 gene has not been experimentally confirmed. Nevertheless, it was shown that the cell wall of Arabidopsis ΔMIOX2 mutant plants was deficient in inositol pathway-derived monosaccharides, therefore supporting the involvement of MIOX2 in conversion of myo-inositol into glucuronate [PMID 15660207].The Arabidopsis gene MIOX2 belongs to the family of myo-inositol oxygenases.
   enzyme: myo-inositol oxygenase, encoded by MIOX4 (AT4G26260); evidence: PMID 14976233, 15660207. Note: The activity of the product of Arabidopsis MIOX4 gene was studied by heterologous expression in E.coli. The product was shown to have myo-inositol oxigenase activity. This enzyme uses molecular oxygen to catalyze the oxygenative cleavage of myo-inositol to glucuronate, which makes the overall reaction thermodynamically irreversible [PMID 15660207]. Overexpression of the MIOX4 gene in transgenic Arabidopsis plants leads to elevated levels of ascorbic acid, suggesting that this gene may be involved in vitamin C biosynthesis in plants rather than UDP-sugar biosynthesis (UDP-α-D-glucuronate biosynthesis (from myo-inositol), see [PMID 14976233]).
2. aldehydo-D-glucuronate + NADPH + H+ => L-gulonate + NADP+ (EC 1.1.1.19; GLUCURONATE-REDUCTASE-RXN)
   no enzyme is linked to this step in the database
3. L-gulonate + H+ <=> L-gulono-1,4-lactone + H2O (EC 3.1.1.17; RXN-8783)
   no enzyme is linked to this step in the database
4. L-gulono-1,4-lactone + 2 oxidized c-type cytochrome => L-ascorbate + 2 reduced c-type cytochrome + 3 H+ (EC 1.3.2; RXN-14395)
   no enzyme is linked to this step in the database

Genes (4): MIOX1, MIOX5, MIOX2, MIOX4
